7-cyano-7-deazaguanine biosynthesis in Methanococcus maripaludis (strain C7 / ATCC BAA-1331)

Class: Purine metabolism

Member: 7-cyano-7-deazaguanine synthase, gene queC (MmarC7_1226), UniProt A6VIL3, EC 6.3.4.20
  7-carboxy-7-carbaguanine + NH4(+) + 2 ATP => 7-cyano-7-carbaguanine + 2 AMP + 2 diphosphate + 2 H(+) [RHEA:27982]
  7-carboxy-7-carbaguanine + ATP + H(+) => 7-carboxyadenylyl-7-carbaguanine + diphosphate [RHEA:85175]
  7-carboxyadenylyl-7-carbaguanine + NH4(+) => 7-amido-7-carbaguanine + AMP + 2 H(+) [RHEA:85179]
  7-amido-7-carbaguanine + ATP => 7-iminomethyladenylyl-7-carbaguanine + diphosphate [RHEA:85183]
  7-iminomethyladenylyl-7-carbaguanine => 7-cyano-7-carbaguanine + AMP + H(+) [RHEA:85187]
  Cofactors: Zn(2+)
  Function: Catalyzes the ATP-dependent conversion of 7-carboxy-7-deazaguanine (CDG) to 7-cyano-7-deazaguanine (preQ(0)).
  Evidence for the pathway: by sequence model
